Data on one enzyme class from the literature (BRENDA) (part 5 of 5)
Substrates and products in Aspergillus fischeri: 4-methylumbelliferyl alpha-D-mannopyranoside + H2O -> 4-methylumbelliferol + alpha-D-mannopyranose [Shashidhara 2010]; 4-nitrophenyl alpha-D-mannopyranoside + H2O -> 4-nitrophenol + alpha-D-mannopyranose [Shashidhara 2010]
Inhibitors (-) in Aspergillus fischeri: guanidinium hydrochloride (the enzyme loses 54% and 70% of the original activity in 0.5 M and 1.0 M guanidinium hydrochloride, respectively. Irreversible denaturation at higher concentration of 6 M of guanidinium hydrochloride, kinetics, overview. The protein almost completely unfolds in 4.0 M guanidinium hydrochloride) [Shashidhara 2010]
pH optimum in Aspergillus fischeri: 6-6.5 [Shashidhara 2010]
Temperature optimum in Aspergillus fischeri: 30 °C (assay at) [Shashidhara 2010]
pH stability in Aspergillus fischeri: pH dependent denaturation, kinetics, overview [Shashidhara 2010]; 5-7 (the enzyme is most stable, inactivation below pH 5.0 and above pH 8.0 is irreversible) [Shashidhara 2010]
Thermal stability in Aspergillus fischeri: 30-90 °C (activity is reduced by 8% at 50°C while positive ellipticity at 190-195 nm is almost same in the temperature range of 35-50°C. The activity is not affected in this range. At 60°C, 18% and at 70°C and above, 25% loss in the alpha-helical content of the protein occurs with significant decrease in the positive ellipticity, the protein does not completely unfold at 90°C) [Shashidhara 2010]
Stability in Aspergillus fischeri: unfolding and denaturation in 6 M guanidinium hydrochloride, the protein almost completely unfolds in 4.0 M guanidinium hydrochloride, overview [Shashidhara 2010]
Natural substrates and products in Canis lupus familiaris: asparagine-linked glycoprotein biosynthesis [Pan 1992]
Substrates and products in Canis lupus familiaris: GlcNAc(Man)5GlcNAc + 2 H2O -> GlcNAc(Man)3GlcNAc + 2 alpha-D-mannose [Pan 1992, Tropea 1990]; 4-nitrophenyl alpha-D-mannoside + H2O -> 4-nitrophenol + alpha-D-mannose [Tropea 1990]
Inhibitors (-) in Canis lupus familiaris: 1,4-Dideoxy-1,4-imino-D-mannitol [Palamarczyk 1985]; D-mannonolactam amidrazone (broad spectrum mannosidase inhibitor, strong; IC50: 400 nM) [Pan 1992]; Mannostatin A (cyclopentanol structure containing thiomethyl and amino functional groups, in vivo and in vitro) [Pan 1992, Tropea 1990]; not inhibited by N-acetylmannostatin A [Tropea 1990]
IC50 in Canis lupus familiaris: 0.0004 mM for D-mannonolactam amidrazone (IC50: 400 nM) [Pan 1992]
Source tissue in Canis lupus familiaris: MDCK cell (influenza virus-infected) [Palamarczyk 1985, Pan 1992, Tropea 1990]
Function in Aspergillus fumigatus: physiological function (the Afams1 gene, in contrast to its homologues in Saccharomyces cerevisiae or Aspergillus nidulans, is required for morphogenesis and cellular function in Aspergillus fumigatus) [Li 2009]
Localisation in Aspergillus fumigatus: AfAms1 contains no cleavable signal sequence or transmembrane domain [Li 2009]
Variants in Aspergillus fumigatus: construction of a knockout mutant DELTAAfams1, deletion of the Afams1 leads to a severe defect in conidial formation, especially at a higher temperature. In addition, abnormalities of polarity and septation are associated with the DELTAAfams1 mutant, phenotype and morphogenesis of the DELTAAfams1 mutant, detailed overview. Construction of a complemented strain by reintroduction of a wild-type copy of Afams1 directly into the mutated locus, under the control of its own promoter [Li 2009]
Subunits in Aspergillus fumigatus: x * 124000 [Li 2009]
Molecular weight in Aspergillus fumigatus: 124000 Da (x * 124000) [Li 2009]
Cloning in Aspergillus fumigatus: DNA and amino acid sequence determination and analysis [Li 2009]
Substrates and products in Bombyx mori Bm-N: 4-nitrophenyl alpha-D-mannoside + H2O -> 4-nitrophenol + alpha-D-mannose [Altmann 1995]; not: (Man)5(GlcNAc)2 [Altmann 1995]; pyridylaminated D-Manalpha(1-6)(Manalpha(1-3))Manalpha(1-6)(GlcNAcbeta(1-2)Manalpha(1-3))Manbeta(1-4)GlcNAcbeta(1-4)GlcNAc + H2O -> pyridylaminated D-Manalpha(1-6)(GlcNAcbeta(1-2)Manalpha(1-3))Manbeta(1-4)GlcNAcbeta(1-4)GlcNAc + alpha-D-mannose (via the intermediate product GlcNAc(Man)4(GlcNAc)2, the alpha-1,6-linked mannosyl residue is removed first, then the 1,3-linked) [Altmann 1995]; pyridylaminated D-Manalpha(1-6)(Manalpha(1-3))Manalpha(1-6)(GlcNAcbeta(1-2)Manalpha(1-3))Manbeta(1-4)GlcNAcbeta(1-4)GlcNAc + H2O -> pyridylaminated D-Manalpha(1-6)(GlcNAcbeta(1-2)Manalpha(1-3))Manbeta(1-4)GlcNAcbeta(1-4)GlcNAc + alpha-D-mannose (dependent on the prior action of N-acetylglucosaminyl transferase I on (Man)5(GlcNAc)2) [Altmann 1995]
Substrates and products in Spodoptera frugiperda Sf-21: 4-nitrophenyl alpha-D-mannoside + H2O -> 4-nitrophenol + alpha-D-mannose [Altmann 1995]; not: (Man)5(GlcNAc)2 [Altmann 1995]; pyridylaminated D-Manalpha(1-6)(Manalpha(1-3))Manalpha(1-6)(GlcNAcbeta(1-2)Manalpha(1-3))Manbeta(1-4)GlcNAcbeta(1-4)GlcNAc + H2O -> pyridylaminated D-Manalpha(1-6)(GlcNAcbeta(1-2)Manalpha(1-3))Manbeta(1-4)GlcNAcbeta(1-4)GlcNAc + alpha-D-mannose [Altmann 1995]
Substrates and products in Mamestra brassicae: pyridylaminated D-Manalpha(1-6)(Manalpha(1-3))Manalpha(1-6)(GlcNAcbeta(1-2)Manalpha(1-3))Manbeta(1-4)GlcNAcbeta(1-4)GlcNAc + H2O -> pyridylaminated D-Manalpha(1-6)(GlcNAcbeta(1-2)Manalpha(1-3))Manbeta(1-4)GlcNAcbeta(1-4)GlcNAc + alpha-D-mannose [Altmann 1995]
Temperature optimum in Mamestra brassicae: 37 °C (assay at) [Altmann 1995]
Substrates and products in Xenopus laevis: pyridylaminated D-Manalpha(1-6)(Manalpha(1-3))Manalpha(1-6)(GlcNAcbeta(1-2)Manalpha(1-3))Manbeta(1-4)GlcNAcbeta(1-4)GlcNAc + H2O -> pyridylaminated D-Manalpha(1-6)(GlcNAcbeta(1-2)Manalpha(1-3))Manbeta(1-4)GlcNAcbeta(1-4)GlcNAc + alpha-D-mannose (via the intermediate product GlcNAc(Man)4(GlcNAc)2, the alpha-1,6-linked mannosyl residue is removed first, then the 1,3-linked) [Altmann 1995]
Source tissue in Xenopus laevis: liver (frog) [Altmann 1995]

kcat/KM in Streptococcus pyogenes: 0.01 mM-1 s-1 for 2,4-dinitrophenyl alpha-D-mannopyranoside (pH 6.8, 37°C, recombinant enzyme) [Suits 2010]; 0.24 mM-1 s-1 for 3-O-alpha-D-mannopyranosyl-alpha-D-mannopyranose (pH 6.8, 37°C, recombinant enzyme) [Suits 2010]
Function in Streptococcus pyogenes: physiological function (the enzyme is perhaps functioning in the subsequent degradation of extracellular host glycans following their initial digestion by secreted glycosidases) [Suits 2010]
Substrates and products in Mamestra brassicae Mb-0503: pyridylaminated D-Manalpha(1-6)(Manalpha(1-3))Manalpha(1-6)(GlcNAcbeta(1-2)Manalpha(1-3))Manbeta(1-4)GlcNAcbeta(1-4)GlcNAc + H2O -> pyridylaminated D-Manalpha(1-6)(GlcNAcbeta(1-2)Manalpha(1-3))Manbeta(1-4)GlcNAcbeta(1-4)GlcNAc + alpha-D-mannose [Altmann 1995]

Enzyme: EC 3.2.1.114: mannosyl-oligosaccharide 1,3-1,6-alpha-mannosidase.
Protein in Aspergillus fischeri: studied in [Shashidhara 2010]
Names used in Aspergillus fischeri: class II alpha-mannosidase [Shashidhara 2010]
Protein in Canis lupus familiaris: studied in [Palamarczyk 1985, Pan 1992, Tropea 1990]
Protein in Aspergillus fumigatus: Q5I5K3 [Li 2009]
Names used in Aspergillus fumigatus: Afams1 [Li 2009]; class IIC alpha-mannosidase [Li 2009]
Protein in Bombyx mori Bm-N: studied in [Altmann 1995]
Protein in Spodoptera frugiperda Sf-21: Sf-21 [Altmann 1995]
Protein in Mamestra brassicae: studied in [Altmann 1995]
Protein in Xenopus laevis: studied in [Altmann 1995]
Protein in Mamestra brassicae Mb-0503: studied in [Altmann 1995]
Protein in plant: studied in [Elbein 1991]
Protein in Aspergillus fumigatus YJ-407: Q5I5K3 [Li 2009]

References:
[Palamarczyk 1985] Palamarczyk, G.; Mitchell, M.; Smith, P.W.; Fleet, G.W.; Elbein, A.D. 1,4-Dideoxy-1,4-imino-D-mannitol inhibits glycoprotein processing and mannosidase (1985), Arch. Biochem. Biophys., 243, 35-45.
[Elbein 1991] Elbein, A.D. Glycosidase inhibitors: inhibitors of N-linked oligosaccharide processing (1991), FASEB J., 5, 3055-3063.
[Pan 1992] Pan, Y.T.; Kaushal, G.P.; Papandreou, G.; Ganem, B.; Elbein, A.D. D-Mannonolactam amidrazone. A new mannosidase inhibitor that also inhibits the endoplasmic reticulum or cytoplasmic alpha-mannosidase (1992), J. Biol. Chem., 267, 8313-8318.
[Tropea 1990] Tropea, J.E.; Kaushal, G.P.; Pastuszak, I.; Mitchell, M.; Aoyagi, T.; Molyneux, R.J.; Elbein, A.D. Mannostatin A, a new glycoprotein-processing inhibitor (1990), Biochemistry, 29, 10062-10069.
[Altmann 1995] Altmann, F.; März, L. Processing of asparagine-linked oligosaccharides in insect cells: evidence for alpha-mannosidase II (1995), Glycoconj. J., 12, 150-155.
[Li 2009] Li, Y.; Fang, W.; Zhang, L.; Ouyang, H.; Zhou, H.; Luo, Y.; Jin, C. Class IIC alpha-mannosidase AfAms1 is required for morphogenesis and cellular function in Aspergillus fumigatus (2009), Glycobiology, 19, 624-632.
[Shashidhara 2010] Shashidhara, K.S.; Gaikwad, S.M. Conformational and functional transitions in class II alpha-mannosidase from Aspergillus fischeri (2010), J. Fluoresc., 20, 827-836.
[Suits 2010] Suits, M.D.; Zhu, Y.; Taylor, E.J.; Walton, J.; Zechel, D.L.; Gilbert, H.J.; Davies, G.J. Structure and kinetic investigation of Streptococcus pyogenes family GH38 alpha-mannosidase (2010), PLoS ONE, 5, e9006.